Pathogen exposure leads to a transcriptional downregulation of core cellular functions that may dampen the immune response in a macroalga
Pathogen exposure leads to a transcriptional downregulation of core cellular functions that may dampen the immune response in a macroalga. Jennifer Hudson, et al. Mol Ecol. 2022 Jun;31(12):3468-3480. PMC9325437, F4

Schematic diagram of the cellular response of Delisea pulchra following exposure to the pathogen Aquimarina sp. AD1. Proteins and functions encoded by differentially expressed genes are represented in light blue, with upregulated genes shown in dark blue. Here we propose that cell‐wall‐degrading enzymes produced by AD1 degrade the cell wall of D. pulchra (see Hudson et al., ). Cellular damage (red squares) is detected by D. pulchra R‐proteins, triggering an influx of calcium ions into the cell, and eliciting an antipathogen response via calcium signalling and MAPK cascades. However, reduced inositol triphosphate levels (InP3) are hypothesized to interfere with calcium signalling and downstream antipathogen responses. Downregulation of the transcription factor MYB and the small GTPase Rac1 would also probably interfere with the expression of genes involved in defence. Suppression of inositol phosphate signalling may also interfere with thermal stress resistance. Elevated temperatures would probably promote an increase in the concentration of denatured proteins (grey lines), which accumulate in the cell due to downregulation of the ubiquitin (Ub)‐mediated protein degradation pathway. Likewise, suppression of heat shock proteins Hsp70 and Hsp90 would also probably contribute to the accumulation of damaged proteins and interfere with other cellular processes, including correct protein folding of newly synthesized proteins and pathogen defence. Downregulation of the translation factor eEF1A, caused by a downregulation of cytoskeleton expression, may interfere with the functioning of Hsp70 as well as prevent the synthesis of new proteins. Downregulation of photosynthesis‐related proteins components would probably conserve ATP, but in the mitochondria downregulation of energy‐generating functions would restrict the level of ATP available for defence. Upregulation of a gene involved in halogen metabolism is hypothesized to degrade the halogenated furanone defence molecules of D. pulchra, leading to an increased susceptibility to infection
